Possible Homo sapiens genes, matched automatically to the figure's text: TNF, IL6, TRPV1, FAAH, GPR55, PAM

Caption: Cannabinoid system alterations in and effects on pediatric epilepsy syndromes. This schematic illustrates the pathophysiological changes in the endocannabinoid system (ECS) and the modulatory actions of cannabidiol (CBD) and other cannabinoids across three major pediatric epilepsy syndromes: febrile infection-related epilepsy syndrome (FIRES), Dravet syndrome (DS), and Lennox–Gastaut syndrome (LGS), and childhood absence epilepsy (CAE). FIRES (left panel): CBD reduces the release of proinflammatory cytokines (e.g., TNF-α, IL-1β, IL-6) via TLR4–NFκB and IFN-β–JAK–STAT signaling pathways, inhibits adenosine reuptake, modulates TRPV1 channels on microglia, and suppresses ATP release, Ca2+ influx, and reactive oxygen species (ROS) production through NADPH oxidase inhibition. These mechanisms underlie CBD’s anti-inflammatory, immunomodulatory, and antiepileptogenic properties. DS and LGS (center panel): Observed alterations include the upregulation of CB2 receptors in the hippocampus and CB1 receptors in the hippocampus and cerebellum, along with a decreased expression of FAAH and MAGL enzymes in various brain regions. CBD reduces hippocampal interneuron rheobase and enhances inhibitory transmission via GPR55 receptors in the dentate gyrus. Clinically, CBD ameliorates associated comorbidities, such as motor dysfunction, anxiety, depression, memory impairment, and autism-related social deficits. CAE (right panel): There is a significant downregulation of CB1R mRNA and protein in the cortex, hippocampus, and thalamic regions (nucleus reticularis thalami [NRT] and ventrobasal complex [VB]). In Wistar Albino Glaxo/Rijswijk (WAG/Rij) rats and Genetic Absence Epilepsy Rats from Strasbourg (GAERS), two well-established rodent models of CAE, region-specific alterations in endocannabinoid levels have been reported. These include increased anandamide (AEA) concentrations in the thalamus and cerebellum, and elevated levels of 2-arachidonoylglycerol (2-AG) in the hippocampus, cortex, and cerebellum. While the synthetic CB1 receptor agonist WIN 55,212-2 has shown no significant effects on associated neuropsychiatric comorbidities, positive allosteric modulators (PAMs) of CB1 receptors have been demonstrated to enhance sociability and reduce exaggerated startle responses (see main text for references). The symbol ↓ indicates a decrease in expression, concentration, or function; ↑ indicates an increase in expression, concentration, or function; ↔ denotes no significant change or an unclear direction; and Ø represents the absence or lack of effect
Paper: Dysregulation of the Cannabinoid System in Childhood Epilepsy: From Mechanisms to Therapy. Gloria Montebello, et al. Int J Mol Sci. 2025 Jul;26(13). PMC12249921, F2
Pathway figure: Cannabinoid system alterations in and effects on pediatric epilepsy syndromes
